a fatty acyl-CoA + 2 NADPH + 2 H(+) = a primary fatty alcohol + 2 NADP(+) + CoA
Rhea reaction RHEA:81759

Left side:
- a fatty acyl-CoA [fatty acyl-CoA(4−)]: CHEBI:77636; formula C22H31N7O17P3SR, charge -4; SMILES *C(=O)SCCNC(=O)CCNC(=O)[C@H](O)C(C)(C)COP(=O)([O-])OP(=O)([O-])OC[C@H]1O[C@@H](n2cnc3c(N)ncnc32)[C@H](O)[C@@H]1OP(=O)([O-])[O-]
- 2 x NADPH [NADPH(4−)]: CHEBI:57783; formula C21H26N7O17P3, charge -4; SMILES NC(=O)C1=CN([C@@H]2O[C@H](COP(=O)([O-])OP(=O)([O-])OC[C@H]3O[C@@H](n4cnc5c(N)ncnc54)[C@H](OP(=O)([O-])[O-])[C@@H]3O)[C@@H](O)[C@H]2O)C=CC1
- 2 x H(+) [hydron]: CHEBI:15378; formula H, charge 1; SMILES [H+]
Right side:
- a primary fatty alcohol [primary fatty alcohol]: CHEBI:142622; formula CH3OR, charge 0; SMILES *CO
- CoA [coenzyme A(4−)]: CHEBI:57287; formula C21H32N7O16P3S, charge -4; SMILES CC(C)(COP(=O)([O-])OP(=O)([O-])OC[C@H]1O[C@@H](n2cnc3c(N)ncnc32)[C@H](O)[C@@H]1OP(=O)([O-])[O-])[C@@H](O)C(=O)NCCC(=O)NCCS
- 2 x NADP(+) [NADP(3−)]: CHEBI:58349; formula C21H25N7O17P3, charge -3; SMILES NC(=O)c1ccc[n+]([C@@H]2O[C@H](COP(=O)([O-])OP(=O)([O-])OC[C@H]3O[C@@H](n4cnc5c(N)ncnc54)[C@H](OP(=O)([O-])[O-])[C@@H]3O)[C@@H](O)[C@H]2O)c1
Reaction SMILES (left to right): *C(=O)SCCNC(=O)CCNC(=O)[C@H](O)C(C)(C)COP(=O)([O-])OP(=O)([O-])OC[C@H]1O[C@@H](N2C=NC3=C2N=CN=C3N)[C@H](O)[C@@H]1OP(=O)([O-])[O-].NC(=O)C1=CN([C@@H]2O[C@H](COP(=O)([O-])OP(=O)([O-])OC[C@H]3O[C@@H](N4C=NC5=C4N=CN=C5N)[C@H](OP(=O)([O-])[O-])[C@@H]3O)[C@@H](O)[C@H]2O)C=CC1.NC(=O)C1=CN([C@@H]2O[C@H](COP(=O)([O-])OP(=O)([O-])OC[C@H]3O[C@@H](N4C=NC5=C4N=CN=C5N)[C@H](OP(=O)([O-])[O-])[C@@H]3O)[C@@H](O)[C@H]2O)C=CC1.[H+].[H+]>>*CO.NC(=O)C1=CC=C[N+]([C@@H]2O[C@H](COP(=O)([O-])OP(=O)([O-])OC[C@H]3O[C@@H](N4C=NC5=C4N=CN=C5N)[C@H](OP(=O)([O-])[O-])[C@@H]3O)[C@@H](O)[C@H]2O)=C1.NC(=O)C1=CC=C[N+]([C@@H]2O[C@H](COP(=O)([O-])OP(=O)([O-])OC[C@H]3O[C@@H](N4C=NC5=C4N=CN=C5N)[C@H](OP(=O)([O-])[O-])[C@@H]3O)[C@@H](O)[C@H]2O)=C1.CC(C)(COP(=O)([O-])OP(=O)([O-])OC[C@H]1O[C@@H](N2C=NC3=C2N=CN=C3N)[C@H](O)[C@@H]1OP(=O)([O-])[O-])[C@@H](O)C(=O)NCCC(=O)NCCS
Status: approved, chemically balanced.
General form of 3 reaction(s):
- a long-chain fatty acyl-CoA + 2 NADPH + 2 H(+) = a long-chain primary fatty alcohol + 2 NADP(+) + CoA (RHEA:52716)
- a very long-chain fatty acyl-CoA + 2 NADPH + 2 H(+) = a very long-chain primary fatty alcohol + 2 NADP(+) + CoA (RHEA:81751)
- an ultra-long-chain fatty acyl-CoA + 2 NADPH + 2 H(+) = an ultra long-chain primary fatty alcohol + 2 NADP(+) + CoA (RHEA:81755)

Literature: PMID:35238077
